# Delsoline
KEGG compound C08678

Properties
- Formula: C25H41NO7
- Exact mass: 467.2883
- Mol weight: 467.59

Classification
- Phytochemical compounds > Alkaloids > Alkaloids derived by amination reactions > Terpenoid alkaloids

Cross-references
- CAS: 509-18-2
- PubChem: 10871
- ChEBI: 4385
- KNApSAcK: C00001634
- NIKKAJI: J6.247B
